Caption: Homocysteine-Folate Pathway: The metabolic interactions between folate, methionine and homocysteine are shown here. Folate from the diet is absorbed and converted to methylenetetrahydrofolate (MTHF) with the formation of high-energy phosphate bonds by the action of MTHF reductase (MTHFR), methyl tetrahydrofolate is yielded which methylates homocysteine to methionine. Methionine is converted to SAM, the universal methyl donor. SAM provides methyl groups for several nucleic acid methylation reactions and gets reduced to S-adenosylhomocysteine which then reforms homocysteine and reinitiates the cycle. Abbreviations: SAM; S-adenosylmethionine, SAH; S-adenosylhomocysteine, MTHFR; methylenetetrahydrofolate reductase; B6 and B12; Vitamin B6 and Vitamin 12 respectively.
Paper: Homocysteine Induced Cerebrovascular Dysfunction: A Link to Alzheimer’s Disease Etiology. P.K Kamat, et al. Open Neurol J. 2015;9:9-14. PMC4485324, F1
Pathway figure: Homocysteine-Folate Pathway: The metabolic interactions between folate, methionine and homocysteine are shown here
